Class: voltage-gated ion channel

Ligands:
- Approved drug: capsaicin (channel blocker; pIC50 4.5; mouse; PMID 7517498)
- Approved drug: diltiazem (channel blocker; pIC50 3.8; mouse; PMID 7517498)
- Approved drug: flecainide (channel blocker; pKd 3.7; mouse; PMID 7517498)
- Approved drug: nifedipine (channel blocker; pIC50 4.0; mouse; PMID 7517498)
- α-dendrotoxin (channel blocker, non-selective; pEC50 7.7-9.0; rat; PMID 7517498, 1921987)
- HelaTx1 (channel blocker, pore blocker; pEC50 5.0; human; PMID 22305749)
- ShK Toxin (channel blocker; pIC50 10.8; rat; PMID 7517498)
- dendrotoxin-I (channel blocker; pIC50 7.7; mouse; PMID 7517498, 8612784)
- dendrotoxin-k (channel blocker, pore blocker; pIC50 8.6; rat; PMID 8612784)
- hongotoxin-1 (channel blocker; pIC50 10.5; rat; PMID 9446567)
- kaliotoxin (channel blocker; pIC50 7.4; mouse; PMID 7517498)
- margatoxin (channel blocker, inhibition, non-selective; pIC50 8.3; rat; PMID 9346893)
- margatoxin (channel blocker, inhibition, non-selective; pIC50 8.4; human; PMID 24878374)
- mast cell degranulating peptide (channel blocker; pIC50 6.3; mouse; PMID 7517498)
- resiniferatoxin (channel blocker; pIC50 5.1; mouse; PMID 7517498)
- tetraethylammonium (channel blocker, inhibition, non-selective; pKd 3.5; mouse; PMID 7517498)

Target: Kv1.1
Family: Voltage-gated potassium channels (Kv)
Genes: human KCNA1; mouse Kcna1; rat Kcna1